Enzyme: ribonuclease U2
EC 4.6.1.20
Class: Lyases > Phosphorus-oxygen lyases > Phosphorus-oxygen lyases (only sub-subclass identified to date)
Systematic name: [RNA]-purine 5'-hydroxy-ribonucleotide-3'-[RNA fragment]-lyase (cyclicizing; [RNA fragment]-3'-purine-nucleoside -2',3'-cyclophosphate-forming and hydrolysing)
Also called: purine specific endoribonuclease; ribonuclease U3; RNase U3; RNase U2; purine-specific ribonuclease; purine-specific RNase; Pleospora RNase; Trichoderma koningi RNase III; ribonuclease (purine)

[Reaction]
  (1) [RNA] containing adenosine + H2O = an [RNA fragment]-3'-adenosine-3'-phosphate + a 5'-hydroxy-ribonucleotide-3'-[RNA fragment] (overall reaction)
  (1a) [RNA] containing adenosine = an [RNA fragment]-3'-adenosine-2',3'-cyclophosphate + a 5'-hydroxy-ribonucleotide-3'-[RNA fragment]
  (1b) an [RNA fragment]-3'-adenosine-2',3'-cyclophosphate + H2O = an [RNA fragment]-3'-adenosine -3'-phosphate
  (2) [RNA] containing guanosine + H2O = an [RNA fragment]-3'-guanosine-3'-phosphate + a 5'-hydroxy-ribonucleotide-3'-[RNA fragment] (overall reaction)
  (2a) [RNA] containing guanosine = an [RNA fragment]-3'-guanosine-2',3'-cyclophosphate + a 5'-hydroxy-ribonucleotide-3'-[RNA fragment]
  (2b) an [RNA fragment]-3'-guanosine-2',3'-cyclophosphate + H2O = an [RNA fragment]-3'- guanosine-3'-phosphate

[Substrates]
  [RNA] containing adenosine; H2O; [RNA fragment]-3'-adenosine-2',3'-cyclophosphate; [RNA] containing guanosine; [RNA fragment]-3'-guanosine-2',3'-cyclophosphate

[Products]
  [RNA fragment]-3'-adenosine-3'-phosphate; 5'-hydroxy-ribonucleotide-3'-[RNA fragment]; [RNA fragment]-3'-adenosine-2',3'-cyclophosphate; [RNA fragment]-3'-adenosine -3'-phosphate; [RNA fragment]-3'-guanosine-3'-phosphate; [RNA fragment]-3'-guanosine-2',3'-cyclophosphate; [RNA fragment]-3'- guanosine-3'-phosphate

[Comment]
  The enzyme secreted by the fungus Ustilago sphaerogena cleaves at the 3'-phosphate group of purines, and catalyses a two-stage endonucleolytic cleavage. The first reaction produces 5'-hydroxy-phosphooligonucletides and 3'-phosphooligonucleotides ending in Ap or Gp with 2',3'-cyclic phosphodiester, which are released from the enzyme. The enzyme then hydrolyses these cyclic compounds in a second reaction that takes place only when all the susceptible 3',5'-phosphodiester bonds have been cyclised. The second reaction is a reversal of the first reaction using the hydroxyl group of water instead of the 5'-hydroxyl group of ribose. The overall process is that of a phosphorus-oxygen lyase followed by hydrolysis to form the 3'-nucleotides.

[Orthologs]
  ribonuclease U2 (RNU2, K23175)

[History]
  EC 4.6.1.20 created 1978 as 3.1.27.4, modified 1981, transferred 2018 to EC 4.6.1.20

[References]
  GLITZ DG and DEKKER CA. STUDIES ON A RIBONUCLEASE FROM USTILAGO SPHAEROGENA. I. PURIFICATION AND PROPERTIES OF THE ENZYME. Biochemistry 3:1391-9 (1964) PMID:14230791
  GLITZ DG and DEKKER CA. STUDIES ON A RIBONUCLEASE FROMUSTILAGO SPHAEROGENNA. II. SPECIFICITY OF THE ENZYME. Biochemistry 3:1399-406 (1964) PMID:14230792
  Uchida T and Egami F Microbial ribonucleases with special reference to RNases T1 T 2 N. 1, and U2. In: Boyer PD (ed). The Enzymes. 3rd ed. Vol. 4. New York: Academic Press; 1971. p. 205-250.
  Martinez-Ruiz A et al. Ribonuclease U2: cloning, production in Pichia pastoris and affinity chromatography purification of the active recombinant protein. FEMS Microbiol Lett 189:165-9 (2000) PMID:10930732
